A human disease entry

[Genes]
- CBS (cystathionine beta-synthase)
- MTHFR (methylenetetrahydrofolate reductase)
- (HMAE) MTRR (5-methyltetrahydrofolate-homocysteine methyltransferase reductase)
- (HMAG) MTR (5-methyltetrahydrofolate-homocysteine methyltransferase)
- (HMAD) MMADHC (metabolism of cobalamin associated D)

[Pathways]
- Cysteine and methionine metabolism (hsa00270)
- One carbon pool by folate (hsa00670)

[Networks]
- Methionine metabolism (nt06030)
- Cobalamin transport and metabolism (nt06538)

[Drugs]
- Betaine

This disease is Homocystinuria.
KEGG disease H00183
Category: Inherited metabolic disorder

Homocystinuria (HC) is a metabolic disorder due to cystathionine beta-synthase deficiency leading to various malfunctions in the eyes and the central nervous, skeletal, and vascular systems.

[Subgroups]
- Methylcobalamin deficiency type G
- Homocystinuria-megaloblastic anemia, cblE complementation type (HMAE)
- Homocystinuria-megaloblastic anemia, cblG complementation type (HMAG)
- Homocystinuria-megaloblastic anemia cblD type (HMAD)

[Classification]
- Human diseases in ICD-11 classification > 05 Endocrine, nutritional or metabolic diseases > Metabolic disorders > Inborn errors of metabolism > 5C50  Inborn errors of amino acid or other organic acid metabolism
- Pathway-based classification of diseases > Amino acid metabolism > nt06030  Methionine metabolism
- Pathway-based classification of diseases > Cofactor/vitamin metabolism > nt06538  Cobalamin transport and metabolism

[Cross-references]
- ICD-11: 5C50.B
- MeSH: D006712 C537357 C565510 C564743
- OMIM: 236200 236250 236270 620952

[References]
- Kraus JP et al. Cystathionine beta-synthase mutations in homocystinuria.
- Orendac M et al. Homocystinuria due to cystathionine beta-synthase deficiency: novel biochemical findings and treatment efficacy. J Inherit Metab Dis 26:761-73 (2003) PMID:14739681 [CBS]
- Kluijtmans LA et al. Identification of four novel mutations in severe methylenetetrahydrofolate reductase deficiency. Eur J Hum Genet 6:257-65 (1998) PMID:9781030 [MTHFR]
- Palanca D et al. cblE-Type Homocystinuria Presenting with Features of Haemolytic-Uremic Syndrome in the Newborn Period. JIMD Rep 8:57-62 (2013) PMID:23430521 [MTRR]
- Watkins D et al. Hyperhomocysteinemia due to methionine synthase deficiency, cblG: structure of the MTR gene, genotype diversity, and recognition of a common mutation, P1173L. Am J Hum Genet 71:143-53 (2002) PMID:12068375 [MTR]
- Stucki M et al. Molecular mechanisms leading to three different phenotypes in the cblD defect of intracellular cobalamin metabolism. Hum Mol Genet 21:1410-8 (2012) PMID:22156578 [MMADHC]
